cholest-5-ene-3,4-diol
Homo sapiens, Comparative Toxicogenomics Database, MeSH C099828

Interactions in context:
- CYP3A4 protein results in increased chemical synthesis of cholest-5-ene-3,4-diol (PMID 19954708)
- [CYP3A4 protein results in increased oxidation of Cholesterol] which results in increased chemical synthesis of cholest-5-ene-3,4-diol (PMID 11514559)
